MNXR134940: 13-methyl-trans-tetra-dec-2-enoyl-ACP:NAD+ oxidoreductase (A-specific)

Reaction: NADH + 13-methyl-trans-tetra-dec-2-enoyl-ACP = 13-methyl-tetra-decanoyl-ACP + NAD(+)
Not balanced or not checked.
EC numbers: 1.3.1.0

The same reaction in each source database:
- ModelSEED rxn05443 (13-methyl-trans-tetra-dec-2-enoyl-ACP:NAD+ oxidoreductase (A-specific)): NADH + H+ + 13-methyl-trans-tetra-dec-2-enoyl-ACP = NAD + 13-methyl-tetra-decanoyl-ACP
